UCHL1: pathway-derived functional interactions
Reactome functional interaction network. Organism: Homo sapiens.

UCHL1 acts on [activation] SNCA.
UCHL1 is acted on by [expression control] TAF1.
UCHL1 is functionally linked, without direction, to [same complex] RPS27A, UBA52, UBB, UBC.